Fbxl19 (MGI:MGI:3039600)
GO-CAM causal activity model. Organism: Mus musculus.

Annotated activities:
- Fbxl19 acts causally upstream of or within proteasome-mediated ubiquitin-dependent protein catabolic process [GO_REF:0000008]
- Fbxl19 has protein binding; input Il1rl1 [PMID 22660580]
Other statements:
- Fbxl19 (part of SCF ubiquitin ligase complex) [GO_REF:0000008]